Organism: Homo sapiens
Source: HGNC, mainclass

Members (10):
COMMD1, COMMD10, COMMD2, COMMD3, COMMD4, COMMD5, COMMD6, COMMD7, COMMD8, COMMD9

Category: COMM domain containing